Slfn4: innate immunity interactions
Curated in InnateDB. Organism: Mus musculus.

- Slfn4 interacts with Cebpd (physical association; Slfn4 dna). chromatin immunoprecipitation array, macrophage, bone marrow, PMID 19270711